Type: chemical
Organism: Homo sapiens

Targets:
1. [this chemical] down-regulates the activity of FLT3 by chemical inhibition. PMID 22037378
2. [this chemical] down-regulates the activity of JAK2 by chemical inhibition. PMID 22037378
3. [this chemical] down-regulates the activity of NTRK1 by chemical inhibition. PMID 22037378
4. [this chemical] down-regulates the activity of NTRK2 by chemical inhibition. PMID 22037378
5. [this chemical] down-regulates the activity of NTRK3 by chemical inhibition. PMID 22037378

Regulator: LSM-1231
Identifier: CHEBI:91471